SMYD3: pathway-derived functional interactions
Reactome functional interaction network. Organism: Homo sapiens.

SMYD3 is acted on by [expression control] CEBPB, EP300, FOXA1, FOXA2, HDAC2, HNF4A, HNF4G, SETDB1, SP1, TCF7L2.